Top2a: innate immunity interactions
Curated in InnateDB. Organism: Mus musculus.

- Tet2 interacts with Top2a (physical association). coimmunoprecipitation, dendritic cell, bone marrow, PMID 26287468